Integrative Network Pharmacology, Molecular Docking, and Dynamics Simulations Reveal the Mechanisms of Cinnamomum tamala in Diabetic Nephropathy Treatment: An In Silico Study
Integrative Network Pharmacology, Molecular Docking, and Dynamics Simulations Reveal the Mechanisms of Cinnamomum tamala in Diabetic Nephropathy Treatment: An In Silico Study. Rashmi Singh, et al. Curr Issues Mol Biol. 2024 Nov;46(11). PMC11592827, F14

KEGG pathway diagram for PPAR signaling pathway (The targets for the selected compounds are highlighted in red)

Possible Homo sapiens genes, matched automatically to the figure's text: PLTP, CYP7A1, LPL, CPT2, MMP1, UCP1, ILK, PDK1, UBC, AQP7
